Pathway: peptidoglycan recycling
Organism: Aliivibrio fischeri (strain ATCC 700601 / ES114) (Vibrio fischeri)

Class: Cell wall biogenesis

Member: Anhydro-N-acetylmuramic acid kinase, gene anmK (VF_A0492), UniProt Q5E084, EC 2.7.1.170
  1,6-anhydro-N-acetyl-beta-muramate + ATP + H2O = N-acetyl-D-muramate 6-phosphate + ADP + H(+) [RHEA:24952]
  Evidence for the pathway: by sequence model
Member: N-acetylmuramic acid 6-phosphate etherase, gene murQ (VF_1114), UniProt Q5E5T7, EC 4.2.1.126
  N-acetyl-D-muramate 6-phosphate + H2O = N-acetyl-D-glucosamine 6-phosphate + (R)-lactate [RHEA:26410]
  Evidence for the pathway: by sequence model
Member: N-acetyl-D-glucosamine kinase, gene nagK (VF_1408), UniProt Q5E4Z3, EC 2.7.1.59
  N-acetyl-D-glucosamine + ATP = N-acetyl-D-glucosamine 6-phosphate + ADP + H(+) [RHEA:17417]
  Evidence for the pathway: by sequence model
